Pathway: hydrogen sulfide biosynthesis
Organism: Trichlorobacter lovleyi (strain ATCC BAA-1151 / DSM 17278 / SZ) (Geobacter lovleyi)

Class: Sulfur metabolism

Sub-pathway: sulfite from sulfate
Step 1 of 3: Sulfate adenylyltransferase subunit 2, gene cysD (Glov_1531), UniProt B3E8X9, EC 2.7.7.4
  sulfate + ATP + H(+) = adenosine 5'-phosphosulfate + diphosphate [RHEA:18133]
  Function: With CysN forms the ATP sulfurylase (ATPS) that catalyzes the adenylation of sulfate producing adenosine 5'-phosphosulfate (APS) and diphosphate, the first enzymatic step in sulfur assimilation pathway. APS synthesis involves the formation of a high-energy phosphoric-sulfuric acid anhydride bond driven by GTP hydrolysis by CysN coupled to ATP hydrolysis by CysD.
  Evidence for the pathway: by sequence model
